3-hydroxy-3-(methylsulfanyl)propanoyl-CoA (cpd32513) in ModelSEED biochemistry

formula C25H38N7O18P3S2, charge -4, mass 881.653; SMILES CSC(O)CC(=O)SCCNC(=O)CCNC(=O)[C@H](O)C(C)(C)COP(=O)([O-])OP(=O)([O-])OC[C@H]1O[C@@H](n2cnc3c(N)ncnc32)[C@H](O)[C@@H]1OP(=O)([O-])[O-]; InChIKey AQFMEWZPKSMDQK-HRPHHVHRSA-J

Synonyms: 3-hydroxy-3-(methylthio)propanoyl-CoA

MetaCyc CPD-17245; ChEBI 84995

Formed in:
- H2O + methylthioacryloyl-CoA <=> 3-hydroxy-3-(methylsulfanyl)propanoyl-CoA (rxn47512)
Consumed in:
- 3-hydroxy-3-(methylsulfanyl)propanoyl-CoA <=> MTTL + 3-Oxopropionyl-CoA (rxn41833)